Thy1: innate immunity interactions
Curated in InnateDB. Organism: Mus musculus.

Stat4 interacts with Thy1 (transcriptional regulation; Thy1 dna). chromatin immunoprecipitation array, CD4-positive helper T cell, PMID 19710469